# Med17 (mediator complex subunit 17)

Organism: Mus musculus
Source: PhosphoSitePlus regulatory sites

Modified sites with a known effect (1):
- S53 phosphorylation: RIDFSQGsGSEEEEA | function: activity, induced; intracellular localization | process: transcription, induced | note: Induced FASN promoter activity, activation of lipogenic genes, MED17 recruitment to FASN promoter | PMID 28223413

Protein type: Nuclear receptor co-regulator; Transcription, coactivator/corepressor
UniProt: Q8VCD5
